Target: USB1
Organism: Homo sapiens
Identifier: Q9BQ65
Protein name: U6 snRNA phosphodiesterase 1

Regulation collected from pathway and interaction resources:
1. Binding partners, no direction known: SMAD4 [HPRD, SPIKE; PMID 15231748]

Intercellular roles and location: intracellular